MNXR139306: 4-carboxy-4-hydroxy-2-oxoadipate hydro-lyase

Reaction: (2S)-2-hydroxy-4-oxobutane-1,2,4-tricarboxylate = (3Z)-2-oxo-4-carboxy-3-hexenedioate + H2O
Mass and charge balanced.
Compounds:
- (2S)-2-hydroxy-4-oxobutane-1,2,4-tricarboxylate (MNXM1522; chebi:142706), C7H5O8, charge -3, SMILES O=C([O-])C[C@@](O)(CC(=O)C(=O)[O-])C(=O)[O-]
- (3Z)-2-oxo-4-carboxy-3-hexenedioate (MNXM722850; chebi:142690), C7H3O7, charge -3, SMILES O=C([O-])C/C(=C/C(=O)C(=O)[O-])C(=O)[O-]
- H2O (WATER; mnx:WATER), H2O, charge 0, SMILES [H]O[H]
EC numbers: 4.2.1.80 (2-oxopent-4-enoate hydratase)

The same reaction in each source database:
- KEGG R04781 (4-carboxy-4-hydroxy-2-oxoadipate hydro-lyase): 4-Carboxy-4-hydroxy-2-oxoadipate <=> 4-Carboxy-2-oxo-3-hexenedioate + H2O
- Rhea 58508: (3Z)-2-oxo-4-carboxy-3-hexenedioate + H2O = (2S)-2-hydroxy-4-oxobutane-1,2,4-tricarboxylate
- ModelSEED rxn03272 (4-Carboxy-4-hydroxy-2-oxoadipate hydro-lyase; R04781): 4-Carboxy-4-hydroxy-2-oxoadipate = H2O + 4-Carboxy-2-oxo-3-hexenedioate
